Possible Homo sapiens genes, matched automatically to the figure's text: IRF3, CGAS, JUN, COPA

Caption: The different roles of the cGAS–STING pathway in host defense and various diseases. (A) The role of the cGAS–STING pathway in host defense. The genome of invading pathogens, such as viruses, bacteria and parasites, in the cytosol can be sensed by cGAS, triggering the cGAS–STING pathway-induced production of type-I IFN and other cytokines to eliminate the genomes of invading pathogens. (B) The role of the cGAS–STING pathway in ALS. The missense mutation in the TDP-43 protein enables its absorption into the mitochondria and causes mtDNA leakage into the cytosol, prompting overproduction of type-I IFN and NF-κB to initiate hyperinflammatory responses. (C) The role of the cGAS–STING pathway in HD. The mutation of the N-terminal polyglutamine in the huntingtin protein (mHTT) leads to the abnormal accumulation of damaged DNA in the brain’s striatum, initiating the STING-dependent type-I IFN production and autophagy. (D) The role of the cGAS–STING pathway in MI. Synchronously dying cells are sensed by cardiac macrophages, and damaged DNA from these cells is internalized by cardiac macrophages. Furthermore, this internalization process leads to the inhibition of the transformation of cardiac macrophages from inflammatory cells to a reparative phenotype via the activation of the cGAS–STING pathway. (E) The role of the cGAS–STING pathway in AP. Damaged DNA released by the dying pancreatic acinar cells is internalized by leukocytes, resulting in severe inflammation due to the cGAS–STING pathway-induced overproduction of type-I IFN and other cytokines. (F) The role of the cGAS–STING pathway in silicosis. Silica microparticles invade the lungs, causing an increased release of chromatin fragments and mtDNA from dying cells into the BALF. These chromatin fragments and mtDNA then engage the cGAS–STING pathway to increase type-I IFN and other cytokine levels, causing chronic progressive fibrotic inflammation in the lungs. (G) The role of the cGAS–STING pathway in NASH and liver IRI. Lipotoxicity in NASH and ROS in IRI both lead to mitochondrial stress and the release of mtDNA into the cytosol of Kupffer cells. Furthermore, these changes result in adipose tissue inflammation via the cGAS–STING pathway and cGAS–STING–NLRP3 inflammasome-driven cell death in NASH and IRI, respectively. (H) The role of the cGAS–STING pathway in SLE. The loss-of-function mutation in TREX1 is suggested as the main cause of SLE. TREXI mutations lead to the abnormal accumulation of cytosolic DNA, which continuously activates the type-I IFN signaling cascade and amplifies inflammation via cGAS–STING. (I) The role of the cGAS–STING pathway in AGS. The loss-of-function mutation in TREX1 and the RNaseH2 complex are considered the major components of AGS. In this context, mutations in TREX1 and the RNaseH2 complex lead to the failure to eliminate genomic fragments in the cytosol and maintain genome stability, causing increased cGAS–STING pathway-dependent expression of type-I IFN. (J) The role of the cGAS–STING pathway in COPA, SAVI, and FCL. COPA is caused by the abnormal accumulation of STING in the GR. SAVI is attributed to the gain-of-function mutation in the STING-encoding gene, which leads to the spontaneous translocation of STING from the ER to the GR. This abnormal translocation activates intensive type-I IFN signals independently of cGAMP stimulation. Finally, FCL is caused by the heterozygous gain-of-function mutation in STING, resulting in the spontaneous dimerization of STING and constitutive activation of the type-I IFN signature. (K) The role of the cGAS–STING pathway in RA. The abnormal accumulation of cytosolic DNA leads to the expression of cytokines and chemokines via cGAS–STING activation, contributing to RA development. (L) The role of the cGAS–STING pathway in neurodegeneration. In microglia, mtDNA in the cytosol of microglia contributes to the chronic inflammatory response, which leads to neurodegeneration. Abbreviations: ALS, amyotrophic lateral sclerosis; MT stress, mitochondrial stress; mt DNA, mitochondrial DNA; TDP-43 protein, TAR DNA-binding protein 43; HD, Huntington disease; mHTT, mutation of the N-terminal polyglutamine in huntingtin protein; MI, myocardial infarction; AP, acute pancreatitis; BALF, bronchoalveolar lavage fluid; NASH, nonalcoholic steatohepatitis; IRI, ischemia-reperfusion injury; SLE, systemic lupus erythematosus; AGS, Aicardi–Goutières syndrome; COPA, COPA syndrome; SAVI, STING-associated vasculopathy with infantile-onset; FCL, familial chilblain lupus; RA, rheumatoid arthritis; cGAS–STING, cyclic GMP-AMP synthase-stimulator of interferon genes; type-I IFN, type-I interferon
Paper: Significance of the cGAS-STING Pathway in Health and Disease. Jinglin Zhou, et al. Int J Mol Sci. 2023 Sep;24(17). PMC10487967, F3
Pathway figure: Different roles of the cGAS–STING pathway in host defense and various diseases
